MNXR169756: umbelliferone 6-dimethylallyltransferase

Reaction: diphosphate (MNXM11) + osthenol (MNXM20099) = dimethylallyl diphosphate (MNXM132) + umbelliferone (MNXM2293)
Mass and charge balanced.
EC numbers: 2.5.1.139 (umbelliferone 6-dimethylallyltransferase)

The same reaction in each source database:
- KEGG R09000: Umbelliferone + Dimethylallyl diphosphate <=> Osthenol + Diphosphate
- MetaCyc RXN-18497: prenyl diphosphate + umbelliferone => diphosphate + osthenol
- Rhea 51872: umbelliferone + dimethylallyl diphosphate = osthenol + diphosphate
- ModelSEED rxn42850: DMAPP + Umbelliferone = PPi + H+ + Osthenol
